Organism: Homo sapiens
Source: PhosphoSitePlus regulatory sites

Modified sites with a known effect (3):
- S7 phosphorylation: _MSRRRHsDENDGGQ | process: RNA splicing, altered | PMID 10973943
- T21 phosphorylation: QPHKRRKtSDANETE | process: RNA splicing, altered | PMID 10973943
- S22 phosphorylation: PHKRRKTsDANETED | process: RNA splicing, altered | PMID 10973943

Protein: NCBP1 (nuclear cap binding protein subunit 1)
Protein type: RNA processing; Spliceosome; Translation
UniProt: Q09161
